Organism: Caenorhabditis briggsae

Member: Xylosyltransferase sqv-6, gene sqv-6, UniProt Q5QQ52, EC 2.4.2.26
  L-seryl-[protein] + UDP-alpha-D-xylose = 3-O-(beta-D-xylosyl)-L-seryl-[protein] + UDP + H(+) [RHEA:50192]
  Cofactors: a divalent metal cation
  Location: Endoplasmic reticulum membrane; Single-pass type II membrane protein. Golgi apparatus membrane; Single-pass type II membrane protein

Pathway: chondroitin sulfate biosynthesis (glycan metabolism) in Caenorhabditis briggsae.
